Baicalein inhibits cancer cell progression by targeting P13K/FOXO pathways
Baicalein as Promising Anticancer Agent: A Comprehensive Analysis on Molecular Mechanisms and Therapeutic Perspectives. A K M Helal Morshed, et al. Cancers (Basel). 2023 Apr;15(7). PMC10093079, F7

Automatic matches of the figure's words to Homo sapiens gene names (unchecked): MTOR, PTEN, BAX
